# GadE regulon

Organism: Escherichia coli K-12 MG1655
Source: RegulonDB 14.5
Regulator type: transcription factor
Targets: 34 genes (34 activated, 0 repressed, 0 both)
Site symmetry: asymmetric
Sequences: binding site in capitals, flanks in lower case

The transcriptional activator GadE, for "Glutamic acid decarboxylase," is positively autoregulated and controls the transcription of genes involved in the maintenance of pH homeostasis, including the principal acid resistance system glutamate dependent (GAD), also referred as the GAD system, and genes involved in multidrug efflux, among others GadE also controls the expression of two transcription factors related to acid resistance, GadW and GadX, and for this reason it is considered the central activator of the acid response system GadE is encoded by the gadE-mdtEF operon, inducible by low pH which is located in the region called the acid fitness island. Expression of gadE is controlled by an unusually large 798-bp upstream intergenic region, termed the sensory integration locus. At least six regulators related to the acid resistance system, GadE, GadX, GadW, EvgA, YdeO, and MnmE, are involved in the direct regulation of gadE. Ma et al.

Regulated transcription units and genes:
- hdeAB-yhiD (promoter hdeAp, sigma70): hdeA, periplasmic acid stress chaperone HdeA; hdeB, periplasmic acid stress chaperone HdeB; yhiD, inner membrane protein YhiD
    activator, site aatgcagtcgATTTAATAAAAATTTCCTAAttgcagtatc at -117.5 from the transcription start; confirmed evidence (a person inferred or reviewed a computer inference of sequence function based on similarity to a consensus sequence.; binding of purified proteins; automated inference based on similarity to consensus sequences; inferred by a human based on computational evidence; chip-exo evidence used in manual assertion; gene expression analysis; high-throughput rna-seq evidence). PMID 14702398, 18083817, 26258987, 12730179, 19352034
    activator, site ataacctcagTGTCGAAATTGATTCGTGACggctctttca at 9.5 from the transcription start; strong evidence (inferred by a human based on computational evidence; chip-exo evidence used in manual assertion; high-throughput rna-seq evidence). PMID 26258987
- gadEF (promoter gadEp1, sigma38): gadE, DNA-binding transcriptional activator GadE; gadF, small regulatory RNA GadF
    activator; weak evidence (gene expression analysis). PMID 19220752
- yhiM (promoter yhiMp, sigma38): yhiM, inner membrane protein YhiM
    activator, site gcataagaatTAATCTTAGGATAAATTTTTatttatcatg at -78.5 from the transcription start; strong evidence (inferred by a human based on computational evidence; chip-exo evidence used in manual assertion; high-throughput rna-seq evidence). PMID 26258987
- yjbQR (promoter yjbQp): yjbQ, PF01894 family protein YjbQ; yjbR, PF04237 family protein YjbR
    activator, site cgaatgctgtTTTTTTAATCACACCTTTATcctttcgctg at -40.0 from the transcription start; strong evidence (inferred by a human based on computational evidence; chip-exo evidence used in manual assertion; high-throughput rna-seq evidence). PMID 26258987
- gltBDF (promoter gltBp2, sigma38): gltB, glutamate synthase subunit GltB; gltD, glutamate synthase subunit GltD; gltF, periplasmic protein GltF
    activator, site gcttatcttgTGTCAGATTTTTTTATCTCCtgatggattt at -284.0 from the transcription start; confirmed evidence (binding of purified proteins; inferred by a human based on computational evidence; chip-exo evidence used in manual assertion; gene expression analysis; high-throughput rna-seq evidence). PMID 14702398, 26258987
- gadBC (promoter gadBp2, sigma38): gadB, glutamate decarboxylase B; gadC, L-glutamate:4-aminobutyrate antiporter
    activator, site ataaataacaTTAGGATTTTGTTATTTAAAcacgagtcct at -62.5 from the transcription start; confirmed evidence (a person inferred or reviewed a computer inference of sequence function based on similarity to a consensus sequence.; binding of purified proteins; inferred by a human based on computational evidence; chip-exo evidence used in manual assertion; gene expression analysis; high-throughput rna-seq evidence). PMID 11238978, 12940989, 16980449, 19352034, 26258987, 12730179
- hdeAB-yhiD (promoter hdeAp2, sigma38): hdeA, periplasmic acid stress chaperone HdeA; hdeB, periplasmic acid stress chaperone HdeB; yhiD, inner membrane protein YhiD
    activator, site ataacctcagTGTCGAAATTGATTCGTGACggctctttca at 9.5 from the transcription start; strong evidence (inferred by a human based on computational evidence; chip-exo evidence used in manual assertion; high-throughput rna-seq evidence). PMID 26258987
    activator, site aatgcagtcgATTTAATAAAAATTTCCTAAttgcagtatc at -117.5 from the transcription start; confirmed evidence (a person inferred or reviewed a computer inference of sequence function based on similarity to a consensus sequence.; binding of purified proteins; automated inference based on similarity to consensus sequences; inferred by a human based on computational evidence; chip-exo evidence used in manual assertion; gene expression analysis; high-throughput rna-seq evidence). PMID 14702398, 18083817, 26258987, 12730179, 19352034
- hdeD (promoter hdeDp2, sigma38): hdeD, acid-resistance membrane protein
    activator, site gatactgcaaTTAGGAAATTTTTATTAAATcgactgcatt at -51.5 from the transcription start; confirmed evidence (a person inferred or reviewed a computer inference of sequence function based on similarity to a consensus sequence.; binding of purified proteins; automated inference based on similarity to consensus sequences; inferred by a human based on computational evidence; chip-exo evidence used in manual assertion; gene expression analysis; high-throughput rna-seq evidence). PMID 14702398, 18083817, 26258987, 12730179, 19352034
- gadBC (promoter gadBp, sigma70): gadB, glutamate decarboxylase B; gadC, L-glutamate:4-aminobutyrate antiporter
    activator, site ataaataacaTTAGGATTTTGTTATTTAAAcacgagtcct at -62.5 from the transcription start; confirmed evidence (a person inferred or reviewed a computer inference of sequence function based on similarity to a consensus sequence.; binding of purified proteins; inferred by a human based on computational evidence; chip-exo evidence used in manual assertion; gene expression analysis; high-throughput rna-seq evidence). PMID 11238978, 12940989, 16980449, 19352034, 26258987, 12730179
- lrp (promoter lrpp, sigma70): lrp, DNA-binding transcriptional dual regulator Lrp
    activator; weak evidence (gene expression analysis). PMID 14702398
- gltBDF (promoter gltBp, sigma70): gltB, glutamate synthase subunit GltB; gltD, glutamate synthase subunit GltD; gltF, periplasmic protein GltF
    activator, site gcttatcttgTGTCAGATTTTTTTATCTCCtgatggattt at -284.0 from the transcription start; confirmed evidence (binding of purified proteins; inferred by a human based on computational evidence; chip-exo evidence used in manual assertion; gene expression analysis; high-throughput rna-seq evidence). PMID 14702398, 26258987
- rcsA (promoter rcsAp, sigma70): rcsA, DNA-binding transcriptional activator RcsA
    activator; strong evidence (binding of purified proteins; gene expression analysis). PMID 14702398
- cyoABCDE (promoter cyoAp, sigma70): cyoA, cytochrome bo3 subunit 2; cyoB, cytochrome bo3 subunit 1; cyoC, cytochrome bo3 subunit 3; cyoD, cytochrome bo3 subunit 4; cyoE, heme O synthase
    activator; weak evidence (gene expression analysis). PMID 14702398
- gadEF-mdtEF (promoter gadEp2, sigma38): gadE, DNA-binding transcriptional activator GadE; gadF, small regulatory RNA GadF; mdtE, multidrug efflux pump membrane fusion protein MdtE; mdtF, multidrug efflux pump RND permease MdtF
    activator, site caaacgttaaCTTTTTGTTTGCTATTTACAagctgataac at -198.5 from the transcription start; strong evidence (binding of purified proteins; gene expression analysis). PMID 15489450
    activator, site taaagttcttATAGGCGTTTACTATATTGAacaacgattc at -63.5 from the transcription start; strong evidence (a person inferred or reviewed a computer inference of sequence function based on similarity to a consensus sequence.; binding of purified proteins; gene expression analysis). PMID 15489450, 12730179
    activator, site acgattcggaCAAGGATGTAAATAATGAAAaggatgacat at -30.5 from the transcription start; strong evidence (binding of purified proteins; gene expression analysis). PMID 15489450
- gnd-gndA (promoter gndp, sigma70): gndA, heat shock-induced protein GndA; gnd, 6-phosphogluconate dehydrogenase, decarboxylating
    activator; weak evidence (gene expression analysis). PMID 14702398
- hdeD (promoter hdeDp, sigma70): hdeD, acid-resistance membrane protein
    activator, site gatactgcaaTTAGGAAATTTTTATTAAATcgactgcatt at -51.5 from the transcription start; confirmed evidence (a person inferred or reviewed a computer inference of sequence function based on similarity to a consensus sequence.; binding of purified proteins; automated inference based on similarity to consensus sequences; inferred by a human based on computational evidence; chip-exo evidence used in manual assertion; gene expression analysis; high-throughput rna-seq evidence). PMID 14702398, 18083817, 26258987, 12730179, 19352034
- purA (promoter purAp, sigma70): purA, adenylosuccinate synthetase
    activator; weak evidence (gene expression analysis). PMID 14702398
- hlpA-lpxD-fabZ-lpxA (promoter hlpAp, sigma24): skp, periplasmic chaperone Skp; lpxD, UDP-3-O-(3-hydroxymyristoyl)glucosamine N-acyltransferase; fabZ, 3-hydroxy-acyl-[acyl-carrier-protein] dehydratase; lpxA, acyl-[acyl-carrier-protein]—UDP-N-acetylglucosamine O-acyltransferase
    activator; weak evidence (gene expression analysis). PMID 14702398
- gadXW (promoter gadXp, sigma38): gadX, DNA-binding transcriptional dual regulator GadX; gadW, DNA-binding transcriptional dual regulator GadW
    activator; strong evidence (binding of purified proteins; gene expression analysis). PMID 14702398
- fliCX (promoter fliCp, sigma28): fliC, flagellar filament structural protein; fliX, small RNA FliX
    activator; weak evidence (gene expression analysis). PMID 14702398

Encoded by: gadE
Also called: YhiT; YhiE; GadE; acid-responsive regulator of gadA and gadBC
Active forms: GadE
